MNXR168476: reaction in the MetaNetX namespace

Reaction: diphosphate + 3-hydroxytetradecanoyl-CoA + AMP = 3-hydroxytetradecanoate + ATP + CoA
Mass and charge balanced.
Compounds:
- diphosphate (MNXM11; chebi:33019), HO7P2, charge -3, SMILES [H]OP(=O)([O-])OP(=O)([O-])[O-]
- 3-hydroxytetradecanoyl-CoA (MNXM4927; chebi:84198), C35H58N7O18P3S, charge -4, SMILES CCCCCCCCCCCC(O)CC(=O)SCCNC(=O)CCNC(=O)[C@H](O)C(C)(C)COP(=O)([O-])OP(=O)([O-])OC[C@H]1O[C@@H](N2C=NC3=C2N=CN=C3N)[C@H](O)[C@@H]1OP(=O)([O-])[O-]
- AMP (MNXM728294; chebi:456215), C10H12N5O7P, charge -2, SMILES NC1=NC=NC2=C1N=CN2[C@@H]1O[C@H](COP(=O)([O-])[O-])[C@@H](O)[C@H]1O
- 3-hydroxytetradecanoate (MNXM1364092; chebi:84197), C14H27O3, charge -1, SMILES CCCCCCCCCCCC(O)CC(=O)[O-]
- ATP (MNXM3; chebi:30616), C10H12N5O13P3, charge -4, SMILES NC1=NC=NC2=C1N=CN2[C@@H]1O[C@H](COP(=O)([O-])OP(=O)([O-])OP(=O)([O-])[O-])[C@@H](O)[C@H]1O
- CoA (MNXM727276; chebi:57287), C21H32N7O16P3S, charge -4, SMILES CC(C)(COP(=O)([O-])OP(=O)([O-])OC[C@H]1O[C@@H](N2C=NC3=C2N=CN=C3N)[C@H](O)[C@@H]1OP(=O)([O-])[O-])[C@@H](O)C(=O)NCCC(=O)NCCS

The same reaction in each source database:
- Rhea 44212: 3-hydroxytetradecanoate + ATP + CoA = 3-hydroxytetradecanoyl-CoA + AMP + diphosphate
